Organism: Saccharomyces cerevisiae S288C
EC: 1.1.5.3
Location: Mitochondrion inner membrane
General function: Involved in oxidoreductase activity
Specific function: sn-glycerol 3-phosphate + a quinone = glycerone phosphate + a quinol

Pathways:
Glycerophospholipid metabolism (PW002493); Glycerophospholipid metabolism (ec00564)

Reactions:
Glycerol 3-phosphate + FAD => FADH2 + Dihydroxyacetone phosphate

Metabolites:
Glycerol 3-phosphate; Quinone; FAD; Dihydroxyacetone phosphate; FADH2

Gene Ontology:
Component: glycerol-3-phosphate dehydrogenase complex; macromolecular complex; protein complex
Function: oxidoreductase activity, acting on the CH-OH group of donors, quinone or similar compound as acceptor; glycerol-3-phosphate dehydrogenase activity; catalytic activity; oxidoreductase activity; oxidoreductase activity, acting on CH-OH group of donors
Process: metabolic process; oxidation reduction; small molecule metabolic process; alcohol metabolic process; polyol metabolic process; alditol metabolic process; glycerol metabolic process; glycerol-3-phosphate metabolic process

References:
PMID 8256521, PMID 9169870, PMID 11502169, PMID 14562106

Protein: Glycerol-3-phosphate dehydrogenase, mitochondrial (GUT2, YIL155C, UniProt P32191); also called GPD-M, GPDH-M